Propanoate degradation in Staphylococcus epidermidis (strain ATCC 12228 / FDA PCI 1200)

Class: Organic acid metabolism

Member: Aconitate hydratase A, gene acnA (SE_1032), UniProt Q8CPC2, EC 4.2.1.3, 4.2.1.99
  citrate = D-threo-isocitrate [RHEA:10336]
  (2S,3R)-3-hydroxybutane-1,2,3-tricarboxylate = 2-methyl-cis-aconitate + H2O [RHEA:17941]
  Cofactors: [4Fe-4S] cluster
  Evidence for the pathway: by similarity
